Iron (part 1 of 3)
Rattus norvegicus, Comparative Toxicogenomics Database, MeSH D007501

Iron deficiency results in increased expression of mRNA:
- Ankrd37, Aqp4, Atp7a, Ccnd1, Cldn2, Cnn3, CTLA2B, Cybrd1, Defa6, Dlc1, Eef2k, Egln3, Egr1, Fam117b, Fntb, Gar1, Gkn1, Gkn2, Gpam, Gprc5a, Gpx2, Hmox1, Igfbp3, Itga6, Jchain, Kcne3, Lamc2, Marcks, Ms4a7, Mt1a, Mt2, Nedd9, P4ha1, Pcna, Pdk4, Pik3c2b, Pmp22, Ppp1r1b, Rbp7, Rhob, RT1-Bb, RT1-Db1, Scd2, Ift172, Slc11a2, Slc12a2, Slc23a2, Smim3, Snapc1, Sox9, Sp6, Spr, Tff1, Tgif1, Tmem252, Tmem86a, Tppp3, Trim27, Tshz1, Zfp503 (PMID 16629162)
- Cel, Clps, Dgka, Fabp2, Fabp6, Mvd, Pla2g1b, Pmvk, Pnlip, Pnliprp1, Slc40a1 (PMID 19821111)
- Slc6a1 (PMID 18771689)
- Tfrc (PMID 11969379)

Iron deficiency results in decreased expression of mRNA:
- Acsf2, Akap13, Cd36, Cdkn1c, Cyp2b15, Dapl1, G6pc1, Hif1a, Hmgcs2, Maoa, Pck1, Phospho1, Pnliprp2, Rab30, S100a9, Slc2a5, Slc34a2, Tmem45b, Ugt2b15, UGT2B17, Vsig10l (PMID 16629162)
- Acsl1, Acsl3, Anxa1, Apoh, Cd1d1, Cdipt, Cds1, Ctnnbip1, Idi1, Lpar1, Lypla1, Pctp, Pla2g4a, Plaa, Plscr1, Prkaa1, Scd2, Scp2 (PMID 19821111)
- Gabbr2, Gabra1 (PMID 18771689)
- Bmp6 (PMID 20164366)
- Hamp (PMID 21540277)

Iron results in increased expression of protein:
- Il1b, Nqo1, Ptgs2, Tnf (PMID 35247364)
- Ccnd1 (PMID 16890145)
- Hamp (PMID 22659129)
- Hmox1 (PMID 16439612)
- Slc11a2 (PMID 15908475)

Iron results in increased activity of protein:
- Gclc, Tert (PMID 17189828)
- Got1, Gpt (PMID 16956363)
- Aco2 (PMID 16162655)
- Map3k7 (PMID 17172471)
- Mpo (PMID 11141352)

Iron deficiency results in increased expression of protein:
- Cp, Epas1 (PMID 23814049)
- Tf, Tfrc (PMID 17060373)
- Atp7a (PMID 23174565)
- Gabra1 (PMID 18771689)
- Slc11a2 (PMID 15157939)

Iron results in increased phosphorylation of protein:
- Akt1, Map2k6, Mapk1, Mapk3, Nfkbia (PMID 17172471)

Iron affects the localization of protein:
- Cav1, Hras, Map3k7 (PMID 17172471)
- Nfe2l2, Rela (PMID 35247364)

Iron results in decreased expression of protein:
- Gclc, Gpx4 (PMID 35247364)
- Gsr (PMID 20020847)
- Slc11a2 (PMID 17116743)
- Slc40a1 (PMID 22659129)

Iron results in increased expression of mRNA:
- Ccnd1, Tnf (PMID 16890145)
- Bmp6 (PMID 20164366)
- Slc11a2 (PMID 15908475)

Iron affects the expression of mRNA:
- Gpx2 (PMID 24388910)
- Hamp (PMID 17116712)
- Tfrc (PMID 16428268)
- Wap (PMID 16488129)

Iron deficiency results in decreased expression of protein:
- Gabbr2, Slc6a1 (PMID 18771689)
- Tfr2 (PMID 20164366)

Iron deficiency results in increased expression of:
- Atp7a, Mt1a (PMID 21852364)

Iron results in decreased activity of protein:
- Cat (PMID 35247364)

Iron results in increased expression of:
- Ccnd1 (PMID 22649188)

Iron deficiency results in increased expression of protein modified form:
- Cp (PMID 22457245)

Iron affects the activity of protein:
- Gsr (PMID 24388910)

Iron deficiency results in increased activity of protein:
- Ireb2 (PMID 11969379)

Iron binds to protein:
- Tf (PMID 16819174)

Iron affects the expression of protein:
- Tfrc (PMID 16428268)

Iron results in decreased expression of mRNA:
- Tfrc (PMID 11068183)

Iron results in increased secretion of protein:
- Tnf (PMID 17172471)

Interactions in context:
- Nitric Oxide promotes the reaction [[RASD1 protein binds to ACBD3 protein binds to SLC11A2 protein] which results in increased uptake of Iron] (PMID 16908409)
- [teferrol results in increased abundance of Iron] which results in decreased activity of ACHE protein (PMID 35307918)
- [Deferoxamine results in decreased abundance of Iron] which results in increased activity of ACO1 protein (PMID 15893546)
- ACO2 protein affects the reaction [Paraquat results in increased abundance of Iron] (PMID 21517855)
- Iron deficiency promotes the reaction [Clofibrate results in increased expression of ACO2 protein] (PMID 11969379)
- Iron inhibits the reaction [manganese chloride results in decreased activity of ACO2 protein] (PMID 9675333)
- Iron inhibits the reaction [Manganese results in decreased activity of ACO2 protein] (PMID 9675333)
- [Superoxides results in decreased activity of ACO2 protein] which results in increased abundance of Iron (PMID 16162655)
- [[[Superoxides results in decreased activity of ACO2 protein] which results in increased abundance of Iron] which co-treated with Hydrogen Peroxide] results in increased chemical synthesis of Hydroxyl Radical (PMID 16162655)
- 2-(4-morpholinyl)-8-phenyl-4H-1-benzopyran-4-one inhibits the reaction [Iron results in increased phosphorylation of AKT1 protein] (PMID 17172471)
- Deferiprone inhibits the reaction [Iron results in increased phosphorylation of AKT1 protein] (PMID 17172471)
- Ergothioneine inhibits the reaction [[Iron-Dextran Complex results in increased abundance of Iron] which results in decreased phosphorylation of AKT1 protein] (PMID 33580994)
- Filipin inhibits the reaction [Iron results in increased phosphorylation of AKT1 protein] (PMID 17172471)
- HRAS protein affects the reaction [Iron results in increased phosphorylation of AKT1 protein] (PMID 17172471)
- [Iron-Dextran Complex results in increased abundance of Iron] which results in decreased phosphorylation of AKT1 protein (PMID 32828744, 33580994)
- MAP3K7 protein affects the reaction [Iron results in increased phosphorylation of AKT1 protein] (PMID 17172471)
- PIK3R1 protein affects the reaction [Iron results in increased phosphorylation of AKT1 protein] (PMID 17172471)
- taxifolin inhibits the reaction [[Iron-Dextran Complex results in increased abundance of Iron] which results in decreased phosphorylation of AKT1 protein] (PMID 32828744)
- [Tungsten co-treated with Nickel co-treated with Iron] results in decreased expression of AP2A1 mRNA (PMID 24619124)
- ATP7A mutant form affects the transport of Iron (PMID 24174620)
- [Iron deficiency results in increased expression of ATP7A] which results in increased abundance of Copper (PMID 24174620)
- ATP7B gene mutant form results in increased abundance of Iron (PMID 15911138)
- Ergothioneine inhibits the reaction [[Iron-Dextran Complex results in increased abundance of Iron] which results in increased activity of CASP3 protein] (PMID 33580994)
- [Iron-Dextran Complex results in increased abundance of Iron] which results in increased activity of CASP3 protein (PMID 32828744, 33580994)
- taxifolin inhibits the reaction [[Iron-Dextran Complex results in increased abundance of Iron] which results in increased activity of CASP3 protein] (PMID 32828744)
- [Arsenic co-treated with Cadmium co-treated with Lead co-treated with Mercury co-treated with Chromium co-treated with Nickel co-treated with Manganese co-treated with Iron] results in decreased activity of CAT protein (PMID 17176674)
- Ergothioneine inhibits the reaction [[Iron-Dextran Complex results in increased abundance of Iron] which results in decreased activity of CAT protein] (PMID 33580994)
- [ferrocene results in increased abundance of Iron] which results in decreased expression of CAT protein (PMID 20100038)
- [Iron-Dextran Complex results in increased abundance of Iron] which results in decreased activity of CAT protein (PMID 33580994)
- leonurine inhibits the reaction [Iron results in decreased activity of CAT protein] (PMID 35247364)
- [teferrol results in increased abundance of Iron] which results in increased activity of CAT protein (PMID 35307918)
- [Zinc co-treated with Iron co-treated with Calcium] inhibits the reaction [lead acetate results in decreased expression of CAT protein] (PMID 22534743)
- [Iron co-treated with Diethylnitrosamine] results in increased expression of CCL2 mRNA (PMID 20302851)
- Iron promotes the reaction [[Copper co-treated with Diethylnitrosamine] results in increased expression of CCL2 mRNA] (PMID 20302851)
- [Nickel co-treated with Iron co-treated with Tungsten] results in increased expression of CCL3 mRNA (PMID 22198552)
- [Nickel co-treated with Iron co-treated with Tungsten] results in increased expression of CDKN1A mRNA (PMID 22198552)
- Iron binds to and results in increased activity of CDO1 protein (PMID 16611640)
- [Nickel co-treated with Iron co-treated with Tungsten] results in decreased expression of CHEK2 mRNA (PMID 22198552)
- [Tungsten co-treated with Nickel co-treated with Iron] results in decreased expression of CHRND mRNA (PMID 24619124)
- Deferiprone inhibits the reaction [Iron results in increased activity of [CHUK protein binds to IKBKB protein]] (PMID 17172471)
- Filipin inhibits the reaction [Iron results in increased activity of [CHUK protein binds to IKBKB protein]] (PMID 17172471)
- Iron results in increased activity of [CHUK protein binds to IKBKB protein] (PMID 17172471)
- N,N'-bis(2-hydroxybenzyl)ethylenediamine-N,N'-diacetic acid inhibits the reaction [Iron results in increased activity of [CHUK protein binds to IKBKB protein]] (PMID 17172471)
- Iron promotes the reaction [Asbestos, Amosite results in increased expression of COL1A1 mRNA] (PMID 11306436)
- [Zinc co-treated with Iron co-treated with Calcium] inhibits the reaction [lead acetate results in decreased expression of CP protein] (PMID 22534743)
- [Nickel co-treated with Iron co-treated with Tungsten] results in increased expression of CSF2 mRNA (PMID 22198552)
- [Nickel co-treated with Iron co-treated with Tungsten] results in increased expression of CXCL1 protein (PMID 22198552)
- [Nickel co-treated with Iron co-treated with Tungsten] results in increased expression of CXCL2 protein (PMID 22198552)
- [Nickel co-treated with Iron co-treated with Tungsten] results in decreased expression of CYP4A14 mRNA (PMID 22198552)
- [Nickel co-treated with Iron co-treated with Tungsten] results in increased expression of DDIT3 mRNA (PMID 22198552)
- [manganese chloride co-treated with Iron deficiency] results in decreased expression of DRD1 protein (PMID 22479410)
- [manganese chloride co-treated with Iron deficiency] results in increased expression of DRD2 protein (PMID 22479410)
- [Nickel co-treated with Iron co-treated with Tungsten] results in decreased expression of E2F1 mRNA (PMID 22198552)
- Copper promotes the reaction [[Iron co-treated with Diethylnitrosamine] results in increased expression of EDN1 protein] (PMID 20302851)
- [Iron co-treated with Diethylnitrosamine] results in increased expression of EDN1 protein (PMID 20302851)
- [Tungsten co-treated with Nickel co-treated with Iron] results in increased expression of EGR1 mRNA (PMID 24619124)
- [Tungsten co-treated with Nickel co-treated with Iron] results in decreased expression of FBXW5 mRNA (PMID 24619124)
- [Tungsten co-treated with Nickel co-treated with Iron] results in increased expression of FN3K mRNA (PMID 24619124)
- Ergothioneine inhibits the reaction [[Iron-Dextran Complex results in increased abundance of Iron] which results in increased phosphorylation of FOS protein] (PMID 33580994)
- [Iron-Dextran Complex results in increased abundance of Iron] which results in increased phosphorylation of FOS protein (PMID 32828744, 33580994)
- taxifolin inhibits the reaction [[Iron-Dextran Complex results in increased abundance of Iron] which results in increased phosphorylation of FOS protein] (PMID 32828744)
- [Tungsten co-treated with Nickel co-treated with Iron] results in increased expression of FOS mRNA (PMID 24619124)
- [Deferoxamine results in decreased abundance of Iron] which results in decreased expression of FTH1 mRNA (PMID 15893546)
- Iron deficiency promotes the reaction [Vitamin A deficiency results in decreased expression of FTH1 protein] (PMID 22154532)
- Copper promotes the reaction [[Iron co-treated with Diethylnitrosamine] results in increased expression of FTL mRNA] (PMID 20302851)
- [Deferoxamine results in decreased abundance of Iron] which results in decreased expression of FTL mRNA (PMID 15893546)
- [Iron co-treated with Diethylnitrosamine] results in increased expression of FTL mRNA (PMID 20302851)
- [Iron deficiency co-treated with manganese chloride] results in decreased expression of GABBR2 mRNA (PMID 18771689)
- [Iron deficiency co-treated with manganese chloride] results in decreased expression of GABBR2 protein (PMID 18771689)
- [Iron deficiency co-treated with manganese chloride] results in increased expression of GABRA1 protein (PMID 18771689)
- leonurine inhibits the reaction [Iron results in decreased expression of GCLC protein] (PMID 35247364)
- Capsaicin inhibits the reaction [Iron results in increased activity of GOT1 protein] (PMID 16956363)
- Curcumin inhibits the reaction [Iron results in increased activity of GOT1 protein] (PMID 16956363)
- Capsaicin inhibits the reaction [Iron results in increased activity of GPT protein] (PMID 16956363)
- Curcumin inhibits the reaction [Iron results in increased activity of GPT protein] (PMID 16956363)
- Ergothioneine inhibits the reaction [[Iron-Dextran Complex results in increased abundance of Iron] which results in increased activity of GPT protein] (PMID 33580994)
- [ferrocene results in increased abundance of Iron] which results in increased expression of GPT protein (PMID 20100038)
- [Iron-Dextran Complex results in increased abundance of Iron] which results in increased activity of GPT protein (PMID 32828744, 33580994)
- leonurine inhibits the reaction [Iron results in increased activity of GPT protein] (PMID 35247364)
- taxifolin inhibits the reaction [[Iron-Dextran Complex results in increased abundance of Iron] which results in increased activity of GPT protein] (PMID 32828744)
- [Iron co-treated with Hydrogen Peroxide] results in decreased expression of and results in decreased activity of GPX1 protein (PMID 17280487)
- leonurine inhibits the reaction [Iron results in decreased expression of GPX4 protein] (PMID 35247364)
- [Arsenic co-treated with Cadmium co-treated with Lead co-treated with Mercury co-treated with Chromium co-treated with Nickel co-treated with Manganese co-treated with Iron] results in decreased activity of GSR protein (PMID 17176674)
- leonurine inhibits the reaction [Iron results in decreased expression of GSR protein] (PMID 35247364)
- [Copper co-treated with Diethylnitrosamine co-treated with Iron] results in decreased expression of GSTA2 mRNA (PMID 20302851)
- Iron results in increased expression of and results in increased activity of GSTA4 protein (PMID 7878679)
- [Copper co-treated with Diethylnitrosamine co-treated with Iron] results in increased expression of GSTA5 mRNA (PMID 20302851)
- [Copper co-treated with Diethylnitrosamine co-treated with Iron] results in increased expression of GSTM3 mRNA (PMID 20302851)
- [Zinc results in decreased expression of HEPH protein] which results in decreased uptake of Iron (PMID 16614402)
- [Copper co-treated with Diethylnitrosamine co-treated with Iron] results in increased expression of HMOX1 mRNA (PMID 20302851)
- Copper promotes the reaction [[Iron co-treated with Diethylnitrosamine] results in increased expression of HMOX1 protein] (PMID 20302851)
- [Iron co-treated with Diethylnitrosamine] results in increased expression of HMOX1 protein (PMID 20302851)
- leonurine promotes the reaction [Iron results in increased expression of HMOX1 protein] (PMID 35247364)
- HRAS protein affects the reaction [Iron results in increased phosphorylation of MAPK1 protein] (PMID 17172471)
- HRAS protein affects the reaction [Iron results in increased phosphorylation of MAPK3 protein] (PMID 17172471)
- HRAS protein affects the reaction [Iron results in increased phosphorylation of NFKBIA protein] (PMID 17172471)
- Iron promotes the reaction [MAP3K7 protein binds to HRAS protein binds to PIK3R1 protein] (PMID 17172471)
- [Nickel co-treated with Iron co-treated with Tungsten] results in increased expression of HSPA1A mRNA (PMID 22198552)
- [Nickel co-treated with Iron co-treated with Tungsten] results in increased expression of HSPA8 mRNA (PMID 22198552)
- [Nickel co-treated with Iron co-treated with Tungsten] results in increased expression of HSPB1 mRNA (PMID 22198552)
- [Nickel co-treated with Iron co-treated with Tungsten] results in increased expression of HSPH1 mRNA (PMID 22198552)
- IGF1 protein inhibits the reaction [Carbon Tetrachloride results in increased abundance of Iron] (PMID 15745444)
- [Iron co-treated with Diethylnitrosamine co-treated with Copper] results in increased expression of IL1A mRNA (PMID 20302851)
- [Iron co-treated with Diethylnitrosamine] results in increased expression of IL1A mRNA (PMID 20302851)
- [Iron-Dextran Complex results in increased abundance of Iron] which results in increased expression of IL1B protein (PMID 32828744)
- leonurine inhibits the reaction [Iron results in increased expression of IL1B protein] (PMID 35247364)
- lipopolysaccharide A promotes the reaction [Iron results in increased secretion of IL1B protein] (PMID 16958088)
- [Nickel co-treated with Iron co-treated with Tungsten] results in increased expression of IL1B mRNA (PMID 22198552)
- [Nickel co-treated with Iron co-treated with Tungsten] results in increased expression of IL1B protein (PMID 22198552)
- taxifolin inhibits the reaction [[Iron-Dextran Complex results in increased abundance of Iron] which results in increased expression of IL1B protein] (PMID 32828744)
- Ergothioneine inhibits the reaction [[Iron-Dextran Complex results in increased abundance of Iron] which results in increased expression of IL6 protein] (PMID 33580994)
- [Iron co-treated with Diethylnitrosamine co-treated with Copper] results in decreased expression of IL6 mRNA (PMID 20302851)
- [Iron co-treated with Diethylnitrosamine] results in decreased expression of IL6 mRNA (PMID 20302851)
- [Iron-Dextran Complex results in increased abundance of Iron] which results in increased expression of IL6 protein (PMID 32828744, 33580994)
- [Nickel co-treated with Iron co-treated with Tungsten] results in increased expression of IL6 mRNA (PMID 22198552)
- taxifolin inhibits the reaction [[Iron-Dextran Complex results in increased abundance of Iron] which results in increased expression of IL6 protein] (PMID 32828744)
- Clofibrate inhibits the reaction [Iron deficiency results in increased activity of IREB2 protein] (PMID 11969379)
- [Nickel co-treated with Iron co-treated with Tungsten] results in increased expression of LTA mRNA (PMID 22198552)
- Filipin inhibits the reaction [Iron promotes the reaction [MAP3K7 protein results in increased phosphorylation of MAP2K6 protein]] (PMID 17172471)
- Filipin inhibits the reaction [Iron results in increased phosphorylation of MAP2K6 protein] (PMID 17172471)
- Iron promotes the reaction [MAP3K7 protein results in increased phosphorylation of MAP2K6 protein] (PMID 17172471)
- MAP3K14 protein affects the reaction [Iron results in increased phosphorylation of NFKBIA protein] (PMID 17172471)
- MAP3K14 protein affects the reaction [Iron results in increased secretion of TNF protein] (PMID 17172471)
- Filipin inhibits the reaction [Iron results in increased activity of MAP3K7 protein] (PMID 17172471)
- MAP3K7 protein affects the reaction [Iron results in increased phosphorylation of NFKBIA protein] (PMID 17172471)
- MAP3K7 protein affects the reaction [Iron results in increased secretion of TNF protein] (PMID 17172471)
- 2-(4-morpholinyl)-8-phenyl-4H-1-benzopyran-4-one inhibits the reaction [Iron results in increased phosphorylation of MAPK1 protein] (PMID 17172471)
- Deferiprone inhibits the reaction [Iron results in increased phosphorylation of MAPK1 protein] (PMID 17172471)
- Filipin inhibits the reaction [Iron results in increased phosphorylation of MAPK1 protein] (PMID 17172471)
- Iron promotes the reaction [Asbestos, Amosite results in increased phosphorylation of MAPK1 protein] (PMID 11306436)
- PIK3R1 protein affects the reaction [Iron results in increased phosphorylation of MAPK1 protein] (PMID 17172471)
- SB 203580 promotes the reaction [Iron results in increased phosphorylation of MAPK1 protein] (PMID 17172471)
- [teferrol results in increased abundance of Iron] which results in increased phosphorylation of MAPK1 protein (PMID 35307918)
- U 0126 inhibits the reaction [Iron results in increased phosphorylation of MAPK1 protein] (PMID 17172471)
- [Vanadium co-treated with Iron] results in increased phosphorylation of MAPK1 protein (PMID 16728372)
- 2-(4-morpholinyl)-8-phenyl-4H-1-benzopyran-4-one inhibits the reaction [Iron results in increased phosphorylation of MAPK3 protein] (PMID 17172471)
- [Aluminum co-treated with Iron] results in increased phosphorylation of MAPK3 protein (PMID 16728372)
- Deferiprone inhibits the reaction [Iron results in increased phosphorylation of MAPK3 protein] (PMID 17172471)
- Filipin inhibits the reaction [Iron results in increased phosphorylation of MAPK3 protein] (PMID 17172471)
- Iron promotes the reaction [Asbestos, Amosite results in increased phosphorylation of MAPK3 protein] (PMID 11306436)
- PIK3R1 protein affects the reaction [Iron results in increased phosphorylation of MAPK3 protein] (PMID 17172471)
- SB 203580 promotes the reaction [Iron results in increased phosphorylation of MAPK3 protein] (PMID 17172471)
- [teferrol results in increased abundance of Iron] which results in increased phosphorylation of MAPK3 protein (PMID 35307918)
- U 0126 inhibits the reaction [Iron results in increased phosphorylation of MAPK3 protein] (PMID 17172471)
- [Vanadium co-treated with Iron] results in increased phosphorylation of MAPK3 protein (PMID 16728372)
- [teferrol results in increased abundance of Iron] which results in increased phosphorylation of MAPK8 protein (PMID 35307918)
- [Nickel co-treated with Iron co-treated with Tungsten] results in increased expression of MIF mRNA (PMID 22198552)
- [Hexachlorocyclohexane co-treated with Iron] results in increased activity of MPO protein (PMID 11141352)
- Iron results in increased expression of and affects the localization of MT1A protein (PMID 17241390)
- [Zinc co-treated with Iron] results in increased expression of and affects the localization of MT1A protein (PMID 17241390)
- Iron results in increased expression of and affects the localization of MT2A protein (PMID 17241390)
- [Zinc co-treated with Iron] results in increased expression of and affects the localization of MT2A protein (PMID 17241390)
- [Iron co-treated with Diethylnitrosamine co-treated with Copper] results in increased expression of NFE2L2 mRNA (PMID 20302851)
- leonurine promotes the reaction [Iron affects the localization of NFE2L2 protein] (PMID 35247364)
- 2-(4-morpholinyl)-8-phenyl-4H-1-benzopyran-4-one inhibits the reaction [Iron results in increased phosphorylation of NFKBIA protein] (PMID 17172471)
